thiocyanate degradation II (MetaCyc pathway; reactions matched in BKMS-react)

- thiocyanate hydrolase (EC 3.5.5.8): thiocyanate + 2 H2O = carbonyl sulfide + NH3 + HO-
   note: multi-step reaction; natural substrates, multi-step reaction
   ids: KEGG R05780; MetaCyc RXN-1761; BRENDA BR22748
- carbon disulfide hydrolase (EC 3.13.1.5); carbonyl sulfide hydrolase (EC 3.13.1.7); carbonic anhydrase (EC 4.2.1.1) [Homo sapiens CA12, CA13, CA14, CA1, CA2, CA3, CA4, CA5A, CA5B, CA6, CA7, CA9; Mus musculus Ca12, Ca13, Ca14, Ca15, Ca1, Ca2, Ca3, Ca4, Ca5a, Ca5b, Ca6, Ca7; Saccharomyces cerevisiae S288C NCE103; Escherichia coli K-12 can, cynT; Arabidopsis thaliana ACA1, ACA2, ACA3, ACA4, ACA5, ACA6, ACA7, ACA8, BCA1, BCA2, BCA3, BCA4; Bacillus subtilis subsp. subtilis str. 168 ytiB, yvdA]: carbonyl sulfide + H2O = CO2 + hydrogen sulfide
   note: natural substrates
   ids: MetaCyc RXN-1901; SABIO-RK 14362; BRENDA BR50721
Gene names in square brackets are Swiss-Prot proteins with that EC number.